MNXR202619: MMP alpha-(1->4)-mannosyltransferase

Reaction: GDP + alpha-D-mannosyl-(1->4)-[3-O-methyl-alpha-D-mannosyl-(1->4)](n)-3-O-methyl-D-mannose = GDP-alpha-D-mannose + [3-O-methyl-alpha-D-mannosyl-(1->4)](n)-3-O-methyl-D-mannose
Not balanced or not checked.
Compounds:
- GDP (MNXM1103285; chebi:58189), C10H12N5O11P2, charge -3, SMILES NC1=NC2=C(N=CN2[C@@H]2O[C@H](COP(=O)([O-])OP(=O)([O-])[O-])[C@@H](O)[C@H]2O)C(=O)N1
- alpha-D-mannosyl-(1->4)-[3-O-methyl-alpha-D-mannosyl-(1->4)](n)-3-O-methyl-D-mannose (MNXM1560856; rheaP:18868)
- GDP-alpha-D-mannose (MNXM1104188; chebi:57527), C16H23N5O16P2, charge -2, SMILES NC1=NC2=C(N=CN2[C@@H]2O[C@H](COP(=O)([O-])OP(=O)([O-])O[C@H]3O[C@H](CO)[C@@H](O)[C@H](O)[C@@H]3O)[C@@H](O)[C@H]2O)C(=O)N1
- [3-O-methyl-alpha-D-mannosyl-(1->4)](n)-3-O-methyl-D-mannose (MNXM1560857; rheaP:18869)
EC numbers: 2.4.1.393 (MMP alpha-(1->4)-mannosyltransferase)

The same reaction in each source database:
- Rhea 77251: [3-O-methyl-alpha-D-mannosyl-(1->4)](n)-3-O-methyl-D-mannose + GDP-alpha-D-mannose = alpha-D-mannosyl-(1->4)-[3-O-methyl-alpha-D-mannosyl-(1->4)](n)-3-O-methyl-D-mannose + GDP + H(+)
